O-palmitoyl-L-carnitine (Homo sapiens): relations recorded in Recon X
Pathway Commons derived these pairs by rule from the database's reactions. Any PMIDs belong to those reactions, and may not test the pair.

O-palmitoyl-L-carnitine is produced from (R)-carnitine [PMID 1735445, 1988962, 2355017, 6361812, 7892212]; palmitoyl-CoA(4-) [PMID 1735445, 1988962, 2355017, 6361812, 7892212, 9344464 and 6 more].
O-palmitoyl-L-carnitine is used to produce (R)-carnitine [PMID 1528846, 1735445, 1988962, 2355017, 6361812, 7892212]; palmitoyl-CoA(4-) [PMID 1528846, 1735445, 1988962, 2355017, 6361812, 7711730 and 1 more].
O-palmitoyl-L-carnitine reacts with coenzyme A(4-) [PMID 1528846, 1735445, 1988962, 2355017, 6361812, 7711730 and 1 more].